A drug

[Efficacy]
Anti-urolithic

Name of this drug: Cellulose sodium phosphate (USP)
KEGG drug D03437
Also called: Calcibind (TN)

[Classification]
Anatomical Therapeutic Chemical (ATC) classification > V VARIOUS > V03 ALL OTHER THERAPEUTIC PRODUCTS > V03A ALL OTHER THERAPEUTIC PRODUCTS > V03AG Drugs for treatment of hypercalcemia > V03AG01 Sodium cellulose phosphate

[Comment]
ATC code: V03AG01

[Cross-references]
CAS: 68444-58-6
PubChem: 17397577
